Brefeldin A
Canis lupus familiaris, Comparative Toxicogenomics Database, MeSH D020126

Effects on cell and tissue processes:
- Brefeldin A results in decreased apoptotic DNA fragmentation, in Kidney, Cell Line (PMID 8959666)
- Brefeldin A results in increased apoptotic process, in Kidney, Cell Line (PMID 8959666)
